2-hydroxy-5,10-diazaanthracene (cpd25727) in ModelSEED biochemistry

formula C12H8N2O, charge 0, mass 196.0; SMILES Oc1ccc2nc3ccccc3nc2c1; InChIKey RETSEGNZNUBJRB-UHFFFAOYSA-N

Synonyms: 2-hydroxy-phenazine; 2-hydroxyphenazine; 2-phenazinol

MetaCyc CPD-9546

Formed in:
- H2O [inside] + ATP [inside] + 2-hydroxy-5,10-diazaanthracene [inside] => ADP [inside] + Phosphate [inside] + H+ [inside] + 2-hydroxy-5,10-diazaanthracene [outside] (rxn18868, EC 3.6.3.44)
- H+ + 1-phenazinecarboxylic acid, 2-hydroxy => CO2 + 2-hydroxy-5,10-diazaanthracene (rxn25345)
Consumed in:
- pendp + 2-hydroxy-5,10-diazaanthracene => PPi + 2-(geranylfernesyl)phenazine (rxn46081)